Curated chemical-gene interactions, Comparative Toxicogenomics Database
Organism: Macaca fascicularis

Interactions in context:
- TYMP protein results in increased metabolism of the compound (PMID 21804305)

Compound: doxifluridine (MeSH C025034)
